Organism: Escherichia fergusonii (strain ATCC 35469 / DSM 13698 / CCUG 18766 / IAM 14443 / JCM 21226 / LMG 7866 / NBRC 102419 / NCTC 12128 / CDC 0568-73)

Regulator: Arginine repressor, gene argR (EFER_3215), UniProt B7LRL2
  Location: Cytoplasm
  Function: Regulates arginine biosynthesis genes.

Sub-pathway: L-ornithine from N(2)-acetyl-L-ornithine (linear)
Step 1 of 1: Acetylornithine deacetylase, gene argE (EFER_3806), UniProt B7LUN8, EC 3.5.1.16
  N(2)-acetyl-L-ornithine + H2O = L-ornithine + acetate [RHEA:15941]
  Cofactors: Zn(2+), Co(2+), glutathione
  Location: Cytoplasm
  Evidence for the pathway: by sequence model

Sub-pathway: L-arginine from L-ornithine and carbamoyl phosphate
Step 2 of 3: Argininosuccinate synthase, gene argG (EFER_3150), UniProt B7LR40, EC 6.3.4.5
  L-citrulline + L-aspartate + ATP = 2-(N(omega)-L-arginino)succinate + AMP + diphosphate + H(+) [RHEA:10932]
  Location: Cytoplasm
  Evidence for the pathway: by sequence model
Step 3 of 3: Argininosuccinate lyase, gene argH (EFER_3803), UniProt B7LUN5, EC 4.3.2.1
  2-(N(omega)-L-arginino)succinate = fumarate + L-arginine [RHEA:24020]
  Location: Cytoplasm
  Evidence for the pathway: by sequence model

Sub-pathway: N(2)-acetyl-L-ornithine from L-glutamate
Step 1 of 4: Amino-acid acetyltransferase, gene argA (EFER_0252), UniProt B7LW98, EC 2.3.1.1
  L-glutamate + acetyl-CoA = N-acetyl-L-glutamate + CoA + H(+) [RHEA:24292]
  Location: Cytoplasm
  Evidence for the pathway: by sequence model

Pathway: L-arginine biosynthesis (amino-acid biosynthesis) in Escherichia fergusonii (strain ATCC 35469 / DSM 13698 / CCUG 18766 / IAM 14443 / JCM 21226 / LMG 7866 / NBRC 102419 / NCTC 12128 / CDC 0568-73).
